Possible Homo sapiens genes, matched automatically to the figure's text: GC

Caption: Under normal conditions, an acute stressor will signal the paraventricular nucleus (PVN) of the hypothalamus to release corticotropin-releasing factor (CRF) into the hypophyseal portal veins, which causes the anterior pituitary gland to release adrenocorticotrophic hormone (ACTH). Circulating ACTH signals the adrenal cortex to release glucocorticoids (GC) that have downstream metabolic effects. A negative feedback loop is established to turn off activation of the hypothalamic-pituitary-adrenal (HPA) axis by suppressing the production of CRF and ACTH upon cessation of the initial stressor. The hippocampus and the amygdala play inhibitory and excitatory roles in regulation of the HPA axis, respectively. CRF released upon HPA axis activation also has peripheral effects. Mast cells (MC) can become activated by CRF, causing the release of cytokines and growth factors that have reciprocal interactions with peripheral nociceptors. Nociceptor activation signals through the dorsal horn of the spinal cord, leading to activation of supraspinal somatosensory brain regions. The descending pain pathway also plays a role in the regulation of painful experiences.
Paper: Potential Mechanisms Underlying Centralized Pain and Emerging Therapeutic Interventions. Olivia C. Eller-Smith, et al. Front Cell Neurosci. 2018;12:35. PMC5816755, F1
Pathway figure: Potential Mechanisms Underlying Centralized Pain and Emerging Therapeutic Interventions
